Organism: Homo sapiens

Regulation collected from pathway and interaction resources:
- FCGRT (IgG receptor FcRn large subunit p51) acts on [this gene product] [Cellinker; PMID 32589946]
- LILRA1 (Leukocyte immunoglobulin-like receptor subfamily A member 1) acts on [this gene product] [Cellinker; PMID 32589946]
- LILRA6 (Leukocyte immunoglobulin-like receptor subfamily A member 6) acts on [this gene product] [Cellinker; PMID 32589946]
- TNFRSF17 (Tumor necrosis factor receptor superfamily member 17) acts on [this gene product] [Cellinker; PMID 32589946]

Intercellular roles and location: adhesion, cell adhesion, cell surface, intracellular, plasma membrane, plasma membrane transmembrane, receptor, transmembrane

Target: CD300E
Identifier: Q496F6
Protein name: CMRF35-like molecule 2